MNXR161936: Phospholipid: diacylglycerol acyltransferase (16:0/20:5(5Z,8Z,11Z,14Z,17Z)/18:3(6Z,9Z,12Z))

Reaction: 1,2-Diacyl-sn-glycerol(16:0/20:5(5Z,8Z,11Z,14Z,17Z)) (MNXM1091517) + Phosphatidylcholine(18:2(9Z,12Z)/18:3(6Z,9Z,12Z)) (MNXM1093784) = 1-18:2(9Z,12Z)-2-lysophosphatidylcholine (MNXM1091653) + Triacylglycerol (16:0/20:5(5Z,8Z,11Z,14Z,17Z)/18:3(6Z,9Z,12Z)) (MNXM1094182)
Not balanced or not checked.

The same reaction in each source database:
- BiGG PLDAGAT_PALM_EPA_GLNA_PC_5_c (Phospholipid: diacylglycerol acyltransferase (16:0/20:5(5Z,8Z,11Z,14Z,17Z)/18:3(6Z,9Z,12Z))): 1-18:2(9Z,12Z)-2-lysophosphatidylcholine + Triacylglycerol (16:0/20:5(5Z,8Z,11Z,14Z,17Z)/18:3(6Z,9Z,12Z)) = 1,2-Diacyl-sn-glycerol(16:0/20:5(5Z,8Z,11Z,14Z,17Z)) + Phosphatidylcholine(18:2(9Z,12Z)/18:3(6Z,9Z,12Z))
